Regulon: EutR regulon
Species: Pseudomonas aeruginosa PAO1
Database: RegPrecise 3
Biological process: Ethanolamine utilization
Effector: Ethanolamine
Regulator family: RpiR
Regulator locus tag: PA5506
Regulog: EutR - Pseudomonadaceae
Regulator type: Transcription factor
Size: 5 genes in 1 operons
Method: comparative genomics reconstruction; positions are relative to the first gene's start codon

Regulated operons:
Operon eutR-COG1335-eutB-eutA-eutT
  Site: AATGTAGTGAAAAAAACATT at -83 (score 5)
  eutR (PA5506): Transcriptional regulator of ethanolamine utilization, RpiR family
  COG1335 (PA5507): Amidases related to nicotinamidase
  eutB (PA5508): glutamine synthetase family protein
  eutA (PA5509): putative N-formylglutamate amidohydrolase family protein
  eutT (PA5510): Ethanolamine permease, APC family
